L-histidine biosynthesis in Geobacillus kaustophilus (strain HTA426)

Class: Amino-acid biosynthesis

Sub-pathway: L-histidine from 5-phospho-alpha-D-ribose 1-diphosphate
Step 1 of 9: ATP phosphoribosyltransferase, gene hisG (GK3076), UniProt Q5KVC5, EC 2.4.2.17
  1-(5-phospho-beta-D-ribosyl)-ATP + diphosphate = 5-phospho-alpha-D-ribose 1-diphosphate + ATP [RHEA:18473]
  Location: Cytoplasm
  Evidence for the pathway: by sequence model
Step 1 of 9: ATP phosphoribosyltransferase regulatory subunit, gene hisZ (GK3077), UniProt Q5KVC4
  Location: Cytoplasm
  Function: Required for the first step of histidine biosynthesis. May allow the feedback regulation of ATP phosphoribosyltransferase activity by histidine.
  Evidence for the pathway: by sequence model
Step 4 of 9: 1-(5-phosphoribosyl)-5-[(5-phosphoribosylamino)methylideneamino] imidazole-4-carboxamide isomerase, gene hisA (GK3072), UniProt Q5KVC9, EC 5.3.1.16
  1-(5-phospho-beta-D-ribosyl)-5-[(5-phospho-beta-D-ribosylamino)methylideneamino]imidazole-4-carboxamide = 5-[(5-phospho-1-deoxy-D-ribulos-1-ylimino)methylamino]-1-(5-phospho-beta-D-ribosyl)imidazole-4-carboxamide [RHEA:15469]
  Location: Cytoplasm
  Evidence for the pathway: by sequence model
Step 5 of 9: Imidazole glycerol phosphate synthase subunit HisF, gene hisF (GK3071), UniProt Q5KVD0, EC 4.3.2.10
  5-[(5-phospho-1-deoxy-D-ribulos-1-ylimino)methylamino]-1-(5-phospho-beta-D-ribosyl)imidazole-4-carboxamide + L-glutamine = D-erythro-1-(imidazol-4-yl)glycerol 3-phosphate + 5-amino-1-(5-phospho-beta-D-ribosyl)imidazole-4-carboxamide + L-glutamate + H(+) [RHEA:24793]
  Location: Cytoplasm
  Evidence for the pathway: by sequence model
Step 5 of 9: Imidazole glycerol phosphate synthase subunit HisH, gene hisH (GK3073), UniProt Q5KVC8, EC 4.3.2.10, 3.5.1.2
  5-[(5-phospho-1-deoxy-D-ribulos-1-ylimino)methylamino]-1-(5-phospho-beta-D-ribosyl)imidazole-4-carboxamide + L-glutamine = D-erythro-1-(imidazol-4-yl)glycerol 3-phosphate + 5-amino-1-(5-phospho-beta-D-ribosyl)imidazole-4-carboxamide + L-glutamate + H(+) [RHEA:24793]
  L-glutamine + H2O = L-glutamate + NH4(+) [RHEA:15889]
  Location: Cytoplasm
  Evidence for the pathway: by sequence model
Step 6 of 9: Imidazoleglycerol-phosphate dehydratase, gene hisB (GK3074), UniProt Q5KVC7, EC 4.2.1.19
  D-erythro-1-(imidazol-4-yl)glycerol 3-phosphate = 3-(imidazol-4-yl)-2-oxopropyl phosphate + H2O [RHEA:11040]
  Location: Cytoplasm
  Evidence for the pathway: by sequence model
Step 7 of 9: Histidinol-phosphate aminotransferase, gene hisC (GK2198), UniProt Q5KXV3, EC 2.6.1.9
  L-histidinol phosphate + 2-oxoglutarate = 3-(imidazol-4-yl)-2-oxopropyl phosphate + L-glutamate [RHEA:23744]
  Cofactors: pyridoxal 5'-phosphate
  Evidence for the pathway: by sequence model
Step 9 of 9: Histidinol dehydrogenase, gene hisD (GK3075), UniProt Q5KVC6, EC 1.1.1.23
  L-histidinol + 2 NAD(+) + H2O = L-histidine + 2 NADH + 3 H(+) [RHEA:20641]
  Cofactors: Zn(2+)
  Evidence for the pathway: by sequence model
